Organism: Homo sapiens

Complexes listed under this subunit:
[this subunit] x2 [PDB; PDB:3odx, PDB:3odo, PDB:3p6a, PDB:3odw]
GNA14-p115RhoGEF complex: GNA14, [this subunit] [CORUM, Compleat; PMID 15735747]

Subunit: ARHGEF1